MNXR149369: 7-deoxyloganate 7-hydroxylase

Reaction: loganate + an oxidized flavin + H2O = 7-deoxyloganate + a reduced flavin + O2
Not balanced or not checked.
Compounds:
- loganate (MNXM2252; chebi:18052), C16H23O10, charge -1, SMILES C[C@@H]1[C@H]2[C@H](O[C@@H]3O[C@H](CO)[C@@H](O)[C@H](O)[C@H]3O)OC=C(C(=O)[O-])[C@H]2C[C@@H]1O
- an oxidized flavin (MNXM729100; chebi:60531), C12H8N4O2*, charge -1, SMILES [*]N1C2=CC(C)=C(C)C=C2N=C2C(=O)[N-]C(=O)N=C21
- H2O (WATER; mnx:WATER), H2O, charge 0, SMILES [H]O[H]
- 7-deoxyloganate (MNXM5578; chebi:76844), C16H23O9, charge -1, SMILES C[C@H]1CC[C@@H]2C(C(=O)[O-])=CO[C@@H](O[C@@H]3O[C@H](CO)[C@@H](O)[C@H](O)[C@H]3O)[C@@H]21
- a reduced flavin (MNXM728238; chebi:62787), C12H11N4O2*, charge 0, SMILES [*]N1C2=CC(C)=C(C)C=C2NC2=C1NC(=O)NC2=O
- O2 (MNXM735438; chebi:15379), O2, charge 0, SMILES O=O
EC numbers: 1.14.14.85 (7-deoxyloganate 7-hydroxylase)

The same reaction in each source database:
- MetaCyc RXN-4521: 7-deoxyloganate + dioxygen + a reduced [NADPH-hemoprotein reductase] => loganate + H2O + an oxidized [NADPH-hemoprotein reductase]
